CTP biosynthesis via salvage pathway in Borrelia garinii subsp. bavariensis (strain ATCC BAA-2496 / DSM 23469 / PBi) (Borreliella bavariensis)

Class: Pyrimidine metabolism

Sub-pathway: CTP from cytidine
Step 1 of 3: Uridine kinase, gene udk (BG0015), UniProt Q662Z7, EC 2.7.1.48
  uridine + ATP = UMP + ADP + H(+) [RHEA:16825]
  cytidine + ATP = CMP + ADP + H(+) [RHEA:24674]
  Location: Cytoplasm
  Evidence for the pathway: by sequence model
